Intrinsic Bursters Increase the Robustness of Rythm Generation in an Excitatory Network (CellML model, repository ModelEngineering/ExplorerSB)

Publication: PMID 17167061

This CellML model runs in OpenCell and COR to reproduce the published results (Figure 2A where g_tonic = 0.2 nS and g_NaP = 1.5 nS, note that E_L = -57.5 mv in accordance with the original Butera 1999 model). The CellML model should be run for a duration of 20000 ms with a step size of 0.1 ms and a high point density of 100000 points/graph. This model represents a single non-pacemaker cell.
Abstract: The pre-Botzinger complex (pBC) is a vital subcircuit of the respiratory central pattern generator. Although the existence of neurons with pacemaker-like bursting properties in this network is not questioned, their role in network rhythmogenesis is unresolved. Modeling is ideally suited to address this debate because of the ease with which biophysical parameters of individual cells and network architecture can be manipulated. We modeled the parameter variability of experimental data from pBC bursting pacemaker and nonpacemaker neurons using a modified version of our previously developed pBC neuron and network models. To investigate the role of pacemakers in networkwide rhythmogenesis, we simulated networks of these neurons and varied the fraction of the population made up of pacemakers. For each number of pacemaker neurons, we varied the amount of tonic drive to the network and measured the frequency of synchronous networkwide bursting produced. Both excitatory networks with all-to-all coupling and sparsely connected networks were explored for several levels of synaptic coupling strength. Networks containing only nonpacemakers were able to produce networkwide bursting, but with a low probability of bursting and low input and output ranges. The results indicate that inclusion of pacemakers in an excitatory network increases robustness of the network by more than tripling the input and output ranges compared with networks containing no pacemakers. The largest increase in dynamic range occurs when the number of pacemakers in the network is greater than 20% of the population. Experimental tests of the model predictions are proposed.
The original paper reference is cited below:
Intrinsic Bursters Increase the Robustness of Rythm Generation in an Excitatory Network, L.K. Purvis, J.C. Smith, H. Koizumi, R.J. Butera 2007, Journal of Neurophysiology, 97, 1515-1526. PubMed ID: 17167061

Component membrane
  values: V = -50 millivolt, C = 0.021 nanoF, i_app = 0 nanoA
  d(V)/dtime = (-(i_Na + i_NaP + i_K + i_leak) + i_tonic_e + i_app) / C
Component fast_sodium_current
  values: E_Na = 50 millivolt, g_Na = 28 nanoS
  i_Na = g_Na * m_infinity^3 * (1 - n) * 1 / 1000 * (V - E_Na)
Component fast_sodium_current_m_gate
  values: theta_m = -34 millivolt, omega_m = -5 millivolt
  m_infinity = 1 / (1 + exp((V - theta_m) / omega_m))
Component potassium_current
  values: g_K = 11.2 nanoS, E_K = -85 millivolt
  i_K = g_K * n^4 * 1 / 1000 * (V - E_K)
Component potassium_current_n_gate
  values: n = 0.01, tau_n_max = 10 millisecond, theta_n = -29 millivolt, omega_n = -4 millivolt
  d(n)/dtime = (n_infinity - n) / tau_n
  n_infinity = 1 / (1 + exp((V - theta_n) / omega_n))
  tau_n = tau_n_max / cosh((V - theta_n) / (2 * omega_n))
Component persistent_sodium_current
  values: g_NaP = 1.5 nanoS
  i_NaP = g_NaP * m_infinity * h * 1 / 1000 * (V - E_Na)
Component persistent_sodium_current_m_gate
  values: theta_m = -45.1 millivolt, omega_m = -6 millivolt
  m_infinity = 1 / (1 + exp((V - theta_m) / omega_m))
Component persistent_sodium_current_h_gate
  values: h = 0.92, tau_h_max = 10000 millisecond, theta_h = -53 millivolt, omega_h = 6 millivolt
  d(h)/dtime = (h_infinity - h) / tau_h
  h_infinity = 1 / (1 + exp((V - theta_h) / omega_h))
  tau_h = tau_h_max / cosh((V - theta_h) / (2 * omega_h))
Component leakage_current
  values: g_leak = 2.2 nanoS, E_leak = -57.5 millivolt
  i_leak = g_leak * 1 / 1000 * (V - E_leak)
Component tonic_current
  values: g_tonic_e = 0.2 nanoS, E_syn_e = 0 millivolt
  i_tonic_e = g_tonic_e * 1 / 1000 * (V - E_syn_e)